Relations of Homo sapiens SYS1-DBNDD2 in Comparative Toxicogenomics Database, through Pathway Commons

SYS1-DBNDD2 is affected by acrylamide [PMID 32763439]; aflatoxin B1 [PMID 27153756]; doxorubicin [PMID 29803840].